Organism: Mus musculus

Receptors in cell-cell communication lists:
Tfrc (Transferrin receptor protein 1): listed by OmniPath ligrecextra; PMID 12688510

Ligand: Meltf
Protein name: Melanotransferrin